Curated chemical-gene interactions, Comparative Toxicogenomics Database
Organism: Homo sapiens

Interactions in context:
- the compound inhibits the reaction [ABCC1 protein mutant form results in increased transport of estradiol-17 beta-glucuronide] (PMID 18336795)
- the compound inhibits the reaction [ABCC1 protein results in increased transport of estradiol-17 beta-glucuronide] (PMID 18336795)
- the compound inhibits the reaction [GSTP1 protein affects the metabolism of Isotretinoin] (PMID 9806904)

Compound: S-decylglutathione (MeSH C465222)
